Proteasome pathway mapping of altered genes in DLD-1-miR-21 cells
In Vitro and In Silico Mechanistic Insights into miR-21-5p-Mediated Topoisomerase Drug Resistance in Human Colorectal Cancer Cells. Jung-Chien Chen, et al. Biomolecules. 2019 Sep;9(9):467. PMC6769444, Figure 5

Proteasome pathway mapping of altered genes in DLD-1-miR-21 cells. A Kyoto Encyclopedia of Genes and Genomes (KEGG) pathway enrichment analysis was performed as described in “Materials and Methods”. Differentially expressed genes (DEGs) in DLD-1-miR-21 cells were mapped to the KEGG proteasome pathway (hsa03050). The genes highlighted in red and green indicated the upregulated and downregulated genes in DLD-1-miR-21 cells. The original data are shown in .

Possible Homo sapiens genes, matched automatically to the figure's text: RPN1, REN, RPE, RMI2, RP2, ARC, IFNG, POMP
